Pathway figure: Canonical Wnt signaling pathway
Paper: Notch and Wnt Signaling, Physiological Stimuli and Postnatal Myogenesis. Susan Tsivitse. Int J Biol Sci. 2010;6(3):268-281. PMC2878172, F2
Possible Homo sapiens genes, matched automatically to the figure's text: WNT1, WNT2, WNT2B, WNT3, WNT3A, WNT4, WNT6, WNT7A, WNT7B, WNT8A, WNT8B, WNT9A, WNT9B, WNT10A, WNT10B, WNT11, WNT16, WNT5A, WNT5B, FZD1, FZD10, FZD2, FZD3, FZD4, FZD5, FZD6, FZD7, FZD8, FZD9, RPSA, LRP1, PTPRA, MVP, CTNNB1, GSK3A, GSK3B, MYC, CCND1, HNF4A
